2,4,6-trihydroxybenzophenone synthase
KEGG ortholog K21386
Symbol: BPS
EC: 2.3.1.220

Functional classification
- KEGG Orthology (KO) > Brite Hierarchies > Protein families: metabolism > Polyketide biosynthesis proteins
- Enzymes > 2. Transferases > 2.3  Acyltransferases > 2.3.1  Transferring groups other than aminoacyl groups > 2.3.1.220  2,4,6-trihydroxybenzophenone synthase
- Polyketide biosynthesis proteins > Polyketide synthase (PKS) > Type III PKS > Plant type

References
- Schmidt W and Beerhues L. Alternative pathways of xanthone biosynthesis in cell cultures of Hypericum androsaemum L. FEBS Lett 420:143-6 (1997) PMID:9459298
- Nualkaew N et al. Benzophenone synthase from Garcinia mangostana L. pericarps. Phytochemistry 77:60-9 (2012) doi:10.1016/j.phytochem.2012.02.002
